Automatic matches of the figure's words to Homo sapiens gene names (unchecked): POMC, PRKCZ, PRKCQ, PRKCA, PRKCB, RGS4, PRKCH, PRKCG, PRKCI, PRKCE, PRKD3, PRKCD

Caption: High levels of phosphotidyl inositol-protein kinase C signaling in the PFC markedly impair PFC function at the behavioral and cellular levels. Molecules that normally serve as brakes on this pathway and are highly associated with genetic/biochemical alteration in mental illness are indicated in gray. Patients with these genetic changes would have weaker regulation of phosphotidyl inositol-protein kinase C signaling. Many treatments for mental illness inhibit this signaling pathway through either extracellular or intracellular actions; these treatments are indicated in italics. Tamoxifen is a proof of concept (p.o.c.) treatment; prazosin is used to treat PTSD but not schizophrenia or bipolar disorder; chelerythrine is undergoing pre-clinical safety testing
Paper: Ameliorating prefrontal cortical dysfunction in mental illness: inhibition of phosphotidyl inositol-protein kinase C signaling. A. F. T. Arnsten. Psychopharmacology (Berl). ;202(1-3):445-455. PMC2864782, F1
Pathway figure: High levels of phosphotidyl inositol-protein kinase C signaling in the PFC markedly impair PFC function at the behavioral and cellular levels
